Organism: Homo sapiens
Source: UniProt family, family

Members (3):
1. DIMT1, TFB1M, TFB2M

Category: Class I-like SAM-binding methyltransferase superfamily, rRNA adenine N(6)-methyltransferase